(Gal)1 (GlcNAc)5 (Man)4
KEGG glycan G12667

Properties
- Mass: 1844.7
- Composition: (Gal)1 (GlcNAc)5 (Man)4

Cross-references
- GlyTouCan: G86445KR
- JCGGDB: JCGG-STR016091

References
- Weiskopf AS et al. Characterization of oligosaccharide composition and structure by quadrupole ion trap mass spectrometry. Rapid Commun Mass Spectrom 11:1493-504 (1997) PMID:9332019
